Pathway: fatty acid biosynthesis
Organism: Leptospira biflexa serovar Patoc (strain Patoc 1 / ATCC 23582 / Paris)

Class: Lipid metabolism

Member: Acyl carrier protein, gene acpP (LEPBI_I2585), UniProt B0SM36
  Location: Cytoplasm
  Function: Carrier of the growing fatty acid chain in fatty acid biosynthesis.
  Evidence for the pathway: by sequence model
